Organism: Homo sapiens

Regulation collected from pathway and interaction resources:
- Small molecules without a cited paper, each acts on [this gene product]: 126941, 36314, 36462, 5291, 5426 [CancerDrugsDB]

Intercellular roles and location: intracellular

Target: GSTT1
Identifier: P30711
Protein name: Glutathione S-transferase theta-1